protocatechuate decarboxylase
EC 4.1.1.63
Class: Lyases > Carbon-carbon lyases > Carboxy-lyases
Systematic name: 3,4-dihydroxybenzoate carboxy-lyase (catechol-forming)
Also called: 3,4-dihydrobenzoate decarboxylase; protocatechuate carboxy-lyase

[Reaction]
  3,4-dihydroxybenzoate = catechol + CO2

[Reactions in KEGG]
  3,4-Dihydroxybenzoate <=> Catechol + CO2 (R00822)

[Substrates]
  3,4-dihydroxybenzoate

[Products]
  catechol; CO2

[Pathways]
  Benzoate degradation (map00362)

[History]
  EC 4.1.1.63 created 1972

[References]
  Grant DJ and Patel JC. The non-oxidative decarboxylation of p-hydroxybenzoic acid, gentisic acid, protocatechuic acid and gallic acid by Klebsiella aerogenes (Aerobacter aerogenes). Antonie Van Leeuwenhoek 35:325-43 (1969) PMID:5309907
